Pathway figure: Molecular targets of potential SARS‐CoV‐2 treatments
Paper: Potential Treatments for SARS‐CoV‐2 Infection. Sameer K. Berry, et al. Clin Liver Dis (Hoboken). 2020 May;15(5):181-186. PMC7280641, F1
Automatic matches of the figure's words to Homo sapiens gene names (unchecked): ACE2, IL6

Caption: Molecular targets of potential SARS‐CoV‐2 treatments. The spike structural protein of SARS‐CoV‐2 binds to the ACE2 receptor. Once inside the cell, viral proteins are synthesized and intracellular RNA is amplified via an RNA‐dependent RNA polymerase. ACE inhibitors and ARBs, as well as HCQ, umifenovir, and camostat, may reduce viral particle entry and uptake by endosomes. Remdesivir, a potent nucleotide analogue, is believed to act as an intracellular chain terminator. After exocytosis from the infected cell, the host immune response is activated and characterized by high levels of IL‐6, IL‐1, and tumor necrosis factor. Drugs such as tocilizumab that block the IL‐6 signaling pathway can dampen the overly exuberant host immune response. Convalescent plasma may work by binding to SARS‐CoV‐2 viral particles or helping clear infected cells.
